Tcea1 (MGI:MGI:1196624)
Organism: Mus musculus
Type: Gene Ontology causal activity model

Annotated activities:
- Tcea1 acts causally upstream of or within positive regulation of DNA-templated transcription [direct assay: PMID 12761297]
- Tcea1 acts causally upstream of or within positive regulation of transcription by RNA polymerase II (input Bcl2l1) [direct assay: PMID 16581793]
- Tcea1 acts causally upstream of or within erythrocyte differentiation [mutant phenotype: PMID 16581793]
- Tcea1 has protein binding; input Eaf2 [physical interaction: PMID 12761297]
Other statements:
- Tcea1 (located in nucleoplasm) [direct assay: PMID 12761297]